Fatty acid biosynthesis in Corynebacterium striatum
Subsystem of iCstrKCNa01FB23 (BioModels MODEL2304270005), a genome-scale metabolic model of Corynebacterium striatum. It holds 9 reactions and 6 genes.

1. 3-hydroxyacyl-[acyl-carrier-protein] dehydratase (n-C14:0) (3HAD140), EC 4.2.1.59
   (R)-3-Hydroxytetradecanoyl-[acyl-carrier protein] + 582 H+ -> H2O + Trans-Tetradec-2-enoyl-[acyl-carrier protein]  (cytosol)

2. Enoyl-[acyl-carrier-protein] reductase (NADH) (n-C14:0) (EAR140x), EC 2.3.1.-
   NADH + Trans-Tetradec-2-enoyl-[acyl-carrier protein] -> Myristoyl-ACP (n-C14:0ACP) + NAD+ + H+  (cytosol)

3. Fatty-acyl-ACP hydrolase (FA140ACPHi), EC 3.1.2.14
   H2O + Myristoyl-ACP (n-C14:0ACP) -> Acyl carrier protein + 580 H+ + Tetradecanoate (n-C14:0)  (cytosol)
   Genes: WP_086890757

4. Acetyl-CoA ACP transacylase (ACOATA), EC 2.3.1.86
   Acyl carrier protein + Acetyl-CoA <-> Acetyl-ACP + CoA  (cytosol)
   Genes: WP_086890757

5. Beta-ketoacyl-ACP synthase (KAS14), EC 2.3.1.86
   Acetyl-ACP + Malonyl-[acyl-carrier protein] -> Acyl carrier protein + Acetoacetyl-ACP + CO2 + 21 H+  (cytosol)

6. Malonyl-CoA-ACP transacylase (MCOATA), EC 2.3.1.86
   Acyl carrier protein + Malonyl-CoA + H+ <-> CoA + Malonyl-[acyl-carrier protein]  (cytosol)
   Genes: WP_086890757

7. Acetyl-CoA carboxylase (ACCOAC), EC 6.4.1.2
   Acetyl-CoA + ATP + Bicarbonate -> ADP + H+ + Malonyl-CoA + Phosphate  (cytosol)
   Genes: WP_086890604 or WP_086891945

8. Fatty-acyl-ACP hydrolase (FA120ACPHi), EC 3.1.2.21
   Dodecanoyl-ACP (n-C12:0ACP) + H2O -> Acyl carrier protein + Dodecanoate (n-C12:0) + H+  (cytosol)
   Genes: WP_086890757

9. Fatty acid  CoA ligase  hexadecanoate (FACOAL160), EC 6.2.1.3
   ATP + CoA + Hexadecanoate (n-C16:0) -> AMP + Palmitoyl-CoA (n-C16:0CoA) + Diphosphate  (cytosol)
   Genes: WP_086890927 or WP_086892149 or WP_086892198